Methyltestosterone
Gallus gallus, Comparative Toxicogenomics Database, MeSH D008777

Methyltestosterone results in decreased expression of mRNA:
- AAAS, AARS2, ABCD4, ABCE1, ABCF3, ACACA, ACE, ACL, ACTR5, ADAT2, ADGRA2, ADIPOR1, ADK, ADSS2, AFDN, AGA, AGK, AGPAT5, AGTR2, AKR7A2, ALB, ALDH1A1, ALDH7A1, ALG9, ALKBH2, AMT, AMZ1, ANTXRL, ANXA5, AP1G1, APPBP2, AQR, ARFIP2, ARHGAP25, ARHGDIA, ARMC6, ARPC1B, ARPC5, ARSA, ARSB, ARSH, ASF1A, ASH2L, ASNS, ASXL3, ATAD5, ATF6, ATG13, ATG16L1, ATP1B3, ATP5F1AW, ATP5PB, ATP6V0D1, ATP6V1G3, ATRIP, B4GALT2, BAG2, BAMBI, BCCIP, BCLAF1, BET1L, BID, BIRC5, BLK, BLOC1S4, BMERB1, BMP6, BOK, BPI, BTBD6, BUD31, C14ORF159, C1QTNF5, C6ORF203, C8ORF4, C9ORF85, CACYBP, CAMK2D, CAPN6, CAPZA1, CBFB, CBX1, CCDC25, CCDC58, CCDC73, CCPG1, CCSAP, CCT5, CCT7, CCT8, CDC14A, CDC2L1, CDC42EP4, CDKAL1, CDKN1B, CENPE, CEP164, CEP57, CFAP70, CFAP97, CHMP1A, CHMP1B, CHMP5, CHRNA3, CHTF8, CHURC1, CKB, CLK3, CLN6, CLOCK, CLP1, CLTB, CLUH, CNDP2, CNKSR2, CNN2, COA7, COL27A1, COL5A1, COPG2, COQ9, CORO1C, CRBN, CRELD2, CRTAC1, CRYM, CSNK1A1, CTH, CTNNBL1, CUL1, CUL2, CXCR4, CXCR7, CYB5R4, CYC, CYP11A1, CYP20A1, CYP2J21, DAAM2, DAG1, DAP3, DCTN2, DCXR, DDX1, DDX19B, DDX27, DDX55, DDX59, DDX6, DEDD (PMID 29191790)
- DENND1A, DENND5B, DENND6B, DEPTOR, DERA, DESI2, DGKE, DHX33, DMAP1, DNA2, DNAH5, DNAJC12, DNAJC13, DNAJC18, DNAJC2, DONSON, DOT1L, DPCD, DUS4L, DUSP12, DUSP13, DYNC1LI2, EBF1, ECT2, EDEM1, EGFLAM, EIF2A, EIF2B4, EIF3H, EIF3K, EIF3M, ELOVL1, ELP4, EME2, ENO1, EOGT, ETFRF1, EZH2, F2R, FADS2, FAM133B, FAM161A, FAM192A, FAM96A, FAM98A, FANCA, FBXO28, FBXO34, FDX1, FDXACB1, FGF12, FH, FPGS, FYN, G6PC3, GART, GEMIN6, GFM1, GGACT, GGNBP2, GLB1L2, GLRA3, GNPDA2, GOLIM4, GORASP2, GOT2, GPATCH11, GPATCH4, GPX7, GREB1L, GRHPR, GSK3B, GSL, GSS, GSTA3, GTPBP4, HADHA, HARBI1, HDHD3, HECTD1, HEG1, HERPUD1, HM13, HMGN3, HNRNPK, HOXB7, HOXC9, HSD17B4, HSP70, HSPH1, IDH1, IDH3A, IFT122, IGFBP4, IK, IKBIP, ING4, INPP4A, INPP5A, INPP5B, INPP5J, INTS7, IPMK, IPO9, ISLR, ISLR2, ITFG1, ITFG2, ITGB1BP3, JOSD1, JUN, KAT5, KCNK4, KCNT1, KCTD1, KDM1B, KIAA1217, KLHDC2, KLHL21, KLHL24, KRT15, KRT19, LAMA5, LAMP1, LARP6, LBH, LCMT1, LDHA, LHCGR, LIMA1, LIPH, LLGL1, LMO4, LOXL3, LRCH2, LRRC59, LSP1, LTA4H, LY6E, LYPLAL1, MAD2L2, MAFB, MAGE, MAGI3, MAIP1, MAL2, MANEA, MANF, MAP7D1, MAP7D2 (PMID 29191790)
- MAPK6, MARS1, MAST4, MBP, MCCC2L, MCFD2, MCM3, MCMBP, MDK, MED18, MED30, MEIS2, METTL9, MFAP5, MGAT4A, MGAT5B, MGME1, MIEN1, MIF4GD, MIR1306, MIR202, MKNK1, MLF1, MMP23B, MMRN2, MND1, MOB1A, MOB3A, MORN4, MRPL10, MRPL46, MRPL9, MRPS16, MRS2, MSANTD2, MSH6, MSN, MSX2, MTA3, MTIF2, MTX3, MYDGF, MYL9, MYLK3, MYOZ2, NAA16, NAAA, NASP, NCAPD2, NCK2, NDC80, NDUFA1, NDUFAB1, NDUFAF2, NDUFS5, NDUFS7, NECTIN3, NELFE, NFIB, NFKBIZ, NFYC, NMRK2, NMT1, NOC2L, NPEPL1, NPM1, NPNT, NR2F2, NRBP2, NSA2, NSD2, NTN1, NUB1, NUP133, NUP153, NUTF2, OAF, OGDH, OLFM1, OPN1MSW, ORC6, OSCP1, OTUD7A, OXNAD1, OXR1, P4HB, PANX3, PARP16, PATZ1, PCNA, PCYOX1L, PCYT2, PDCD2L, PDCD7, PDGFA, PDHA1, PDPK1, PEBP1, PEF1, PELI1, PEX1, PEX16, PEX5, PFN2, PGAM1, PGAM5, PGGHG, PGM2L1, PHB2, PHC2, PHKB, PHTF1, PIGM, PIH1D3, PIP5K1C, PKHD1, PLA2G2A, PLCD3, PLCG1, PLEKHA6, PLEKHF1, PLPPR1, PLVAP, PNN, PNRC2, POC5, PPARG, PPM1G, PPP2CA, PRPSAP1, PRR5, PSD2, PSMA1, PSMD1, PSMD13, PTDSS1, PTEN, PTPRO, PUS3, PWP2, QTRT2, RAB1A, RAB2A, RAB3GAP1, RAB44, RAB6A, RABL6, RACK1, RAD18, RAI14 (PMID 29191790)
- RANGAP1, RBM5, RBMS3, RBMX, RBPJ, RCAN2, RDH12, RERGL, RETSAT, RFTN2, RFXANK, RIF1, RIMS1, RMDN3, RNASE4, RNASEH1, RNF121, RNF123, RNPC3, RORA, RPL14, RPL18A, RPL3, RPL30, RPL32, RPL35, RPL36, RPL37, RPL7L1, RPL8, RPRD2, RPS10, RPS16, RPS19BP1, RPS27A, RPS28, RPS6, RPS7, RWDD1, RWDD4, S100A10, SAFB2, SASS6, SCAMP1, SCAPER, SCN2B, SCUBE3, SDAD1, SDCBP, SECISBP2, SECISBP2L, SELENOT, SENP2, SEPTIN11, SEPTIN8, SERBP1, SERPINE2, SFRP5, SGK2, SH3GL2, SH3TC1, SIK2, SIRPA, SLC35C2, SLC35E1, SLC35E2B, SLC51A, SLC5A12, SLC7A6OS, SLTM, SMOC1, SMYD2, SMYD3, SNCA, SNF8, SNORA62, SNRNP40, SNRPB, SON, SPC25, SPG7, SPSB1, SPSB3, SPTSSB, SRD5A3, SREK1IP1, SRFBP1, SRP72, SRP9, SRPK1, SRRD, SSRP1, SST7, ST3GAL3, ST6GALNAC2, STAR, STEAP1, STKLD1, STMN2, STON2, STRN, STXBP6, SUCLA2, SULF2, SULT1E1, SUPT20H, SUPT4H1, SURF2, SUZ12, SYCP3, SYNJ1, SYNPO2, TAB3, TAGLN2, TANGO2, TBC1D22B, TBC1D7, TBL2, TCEA1, TCEANC, TCEB3, TDG, TEAD3, TGFB3, TH1L, THAP4, THAP9, THNSL1, THOC3, TIA1, TIMM13, TIMP2, TJP2, TLN1, TMED11, TMED7, TMEM11, TMEM121, TMEM136, TMEM183A, TMEM198, TMEM203, TMEM269, TMEM43, TMUB1, TNNC1, TNNT3, TOM1L1, TOMM34, TOP2A (PMID 29191790)
- TOX, TOX3, TPCN3, TPP1, TRAPPC11, TRAPPC2, TRAPPC3, TRIAP1, TRIM23, TRIM47, TRMT6, TSG101, TUBB, TXNDC17, TYRO3, UBAC2, UBE2V1, UBXN10, UBXN6, UCHL1, UGGT1, UPF3B, URB1, USP10, USP8, UTP11, UTP15, UTP6, VAC14, VCP, VCPKMT, VIM, VMA21, VPS24, VPS35, VPS45, VPS72, VWDE, WARS, WDR3, WDR89, WDR91, WIPF1, XBP1, XPO7, XPOT, YAF2, YBX1, YWHAQ, ZBTB38, ZC3H13, ZDBF2, ZDHHC16, ZDHHC20, ZFAND6, ZFPM2, ZFYVE21, ZMAT5, ZMYND8, ZNF277, ZNF385D, ZNF511, ZNF652, ZNRF1, ZUFSP (PMID 29191790)

Methyltestosterone results in increased expression of mRNA:
- ACSF2, ACVR1, AKAP1, AKR1D1, ALDH1A2, ALDOC, AMD1, AMH, ANKRD10, ANKRD40, AP3M2, APH1A, APLNR, AR, ARHGAP32, ARHGDIG, ARHGEF11, ARNT, ATN1, ATOX1, ATP6AP1, ATP6V0B, ATXN2, AVBD10, AVDL, B3GNT2, BAHCC1, BCL9, BIVM, BRD4, BRE, C19ORF12, C1QTNF2, CACTIN, CAP1, CATHL2, CBLIF, CCDC126, CCDC53, CCND3, CD320, CD69, CDC40, CDC42, CDK2, CDK5, CEP131, CISD2, CKAP4, CLDN11, COASY, COL12A1, COL9A2, COPA, COPS7A, COX8A, CPNE7, CPOX, CREBL2, CRIP2, CRTAP, CSPG4, CSRNP1, CTSA, CTSO, CYBA, CYBASC3, DAPK3, DBH, DCAF12, DDB2, DEFB4A, DGKZ, DGUOK, DHCR24, DHRS3, DIABLO, DNAJC3, DPYSL2, ECE2, EFTUD2, EIF1B, EMB, EMC1, EMC4, EMX2, EPB41L1, EPHB1, ETF1, EXTL3, FAM135A, FAM177A1, FAM43A, FAM76A, FASTK, FBN2, FBXO7, FKBP8, FOXK2, FOXL2, FRAS1, FXYD6, GADD45B, GAS6, GATAD2A, GLI2, GLO1, GMPPB, GNPAT, GOLGB1, GOLPH3, GPALPP1, GPI, GPX3, GSN, H1F0, H2AZ2, H3F3B, HADHB, HES4, HGF, HIC1, HIF1A, HIKESHI, HIPK2, HMG20B, HNRNPM, HSDL2, HSPB8, HTRA3, ID1, IDH2, IFI27L2, IGFBP7, IL17RC, JTB, JUP, KAT2B, KDELR3, KDM1A, KDM3B, KIF13B, KIRREL1, KLC4, KLF4, KLF6, KLHL5, KRIT1, KRT8, LHFPL5 (PMID 29191790)
- LMF2, LRP4, MAFF, MARCKSL1, MCL1, MDFI, MED16, MERTK, METTL27, MGRN1, MIF, MIR3526, MLLT11, MMADHC, MRPS17, MRPS33, MYCL, MYEOV2, MYLIP, MYO18A, MYO1B, NADK, NANOS1, NCKIPSD, NDST1, NDUFB9, NDUFC2, NDUFS2, NECAP2, NEO1, NID2, NOLC1, NR1H3, NRBP1, NRSN1, NUMB, NXN, ODF2, OGT, OLFML2A, OPTN, OTUD1, P4HA2, PALLD, PAN3, PAPSS2, PARP14, PASK, PCBP4, PDE6D, PDK4, PDLIM7, PFKP, PHACTR4, PHYH, PI4KA, PIGT, PIM1, PITPNM1, PLAT, PLBD2, PLPP3, PM20D1, PMVK, PPP1R3E, PPT1, PREB, PRPF19, PSMD11, PTP4A1, PYGL, QARS, RAB12, RAB26, RAB9A, RAD23A, RAI2, RALGDS, RALY, RANBP2, RASL12, RBM22, RCN2, RGS4, RHOC, RIC1, RNF122, RNF166, RPA2, RPL15, RPL24, RPS12, RSRC2, RYK, SART3, SAT1, SBNO1, SCARF1, SCCPDH, SCNM1, SDHC, SEC23A, SEC61B, SELENBP1, SELO, SEPTIN2, SETBP1, SF3A2, SF3B6, SLC25A28, SLC29A1, SLC30A4, SLC35B1, SLC35F2, SLC39A11, SLC6A8, SLCO4A1, SMNDC1, SNRPE, SNTA1, SNX12, SNX17, SOX9, SPAG5, SPATS2L, SPIN1, SPPL3, SPTSSA, SREBF1, SSR3, SSU72, STAT3, STRIP1, STT3A, STX12, STX2, SUCO, SYNE1, TAB2, TAF15, TAOK3, TAPBP, TARS2, TBC1D13, TBC1D4, TCF21, TCIRG1, TFCP2, THOC1, TK2 (PMID 29191790)
- TLE4, TM2D2, TMEM104, TMEM115, TMEM123, TMEM14A, TMEM173, TMEM258, TMEM35B, TMLHE, TOMM40L, TRA2A, TRAPPC4, TRIM24, TRIM27, TRIM3, TSC22D3, TSPAN7, TTC17, TTC3, UBE2Q2, UBR4, UFM1, USP48, USP5, USPL1, VAMP3, VPS4B, VTA1, WDR82, WIPF2, WNK4, WNT16, WTAP, XKR8, ZBTB16, ZBTB20, ZFHX3, ZFP91, ZNF395, ZNF462, ZNF740, ZP1, ZRANB2, ZYX (PMID 29191790)

Interactions in context:
- Methyltestosterone binds to and results in increased activity of AR protein (PMID 33049310)
- Methyltestosterone binds to and results in increased activity of ESR1 protein (PMID 33049310)
